A compound

Properties
- Formula: C33H40O19
- Exact mass: 740.2164
- Mol weight: 740.66

Classification
- Lipids > PK  Polyketides > PK12 Flavonoids > PK1211 Flavones and Flavonols
- Phytochemical compounds > Flavonoids > Flavonoids > Flavonols
- Glycosides > O-glycosides > Flavonoid glycosides > Flavones and flavonols
- Dietary phytochemicals [br08012.html] > Flavonoids

The compound described above: Robinin
KEGG compound C10178

Cross-references
- CAS: 301-19-9
- PubChem: 12364
- ChEBI: 8878
- LIPIDMAPS: LMPK12111685
- KNApSAcK: C00005226
- NIKKAJI: J11.402B
